Relations of Homo sapiens USP32P1 in Comparative Toxicogenomics Database, through Pathway Commons
Pathway Commons computed the links between genes from records about chemicals. Many just mean that two genes share a chemical or a treatment in the cited papers.

USP32P1 has its state changed by AQP7 [PMID 11972053, 32406909]; AQP9 [PMID 11972053, 19341753, 32406909]; AS3MT [PMID 28537708, 32406909]; CTSL [PMID 23968587, 32406909]; GSTO1 [PMID 16930657, 32406909]; PNP [PMID 12928150, 19248796, 32406909]; SLCO1B1 [PMID 16479312, 32406909].
USP32P1 is affected by acrylamide [PMID 32763439]; arsenite(3-) [PMID 32406909]; benzo[a]pyrene [PMID 27901495]; ethylparaben [PMID 37690743]; silicon dioxide [PMID 23806026]; valproic acid [PMID 29154799].
USP32P1 is in a complex with G3BP1.